A drug

Properties
- Formula: C17H20N2O2S. xHCl

Efficacy
- Antiallergic, H1 receptor antagonist
- Antiallergic, Histamine, H1-receptor antagonist, Antihistaminic

Targets
- HRH1

Pathways of the targets
- Neuroactive ligand-receptor interaction (hsa04080)
- Inflammatory mediator regulation of TRP channels (hsa04750)

Interactions
- Drug interaction

Class
- Anti-allergic agent
- DG01557 Histamine receptor antagonist
- DG01482 Histamine receptor H1 antagonist

This drug is Dioxopromethazine hydrochloride.
KEGG drug D07860
Also called: Prothanon gel (TN)

Cross-references
- CAS:
- 13754-57-9
- PubChem:
- LigandBox:
